8-Hydroxy-2'-Deoxyguanosine
Cyprinus carpio, Comparative Toxicogenomics Database, MeSH D000080242

Effects on cell and tissue processes:
- [Arsenic results in increased cellular response to DNA damage stimulus] which results in increased abundance of 8-Hydroxy-2'-Deoxyguanosine, in Kidney (PMID 32544558)
- Zinc inhibits the reaction [[Arsenic results in increased cellular response to DNA damage stimulus] which results in increased abundance of 8-Hydroxy-2'-Deoxyguanosine], in Kidney (PMID 32544558)
- [arsenite results in increased detection of oxidative stress] which results in increased abundance of 8-Hydroxy-2'-Deoxyguanosine, in Brain (PMID 33535132)
- [bisphenol A results in increased detection of oxidative stress] which results in increased abundance of 8-Hydroxy-2'-Deoxyguanosine, in Brain (PMID 39244053)
- Zinc inhibits the reaction [[arsenite results in increased detection of oxidative stress] which results in increased abundance of 8-Hydroxy-2'-Deoxyguanosine], in Brain (PMID 33535132)
- [Chlorpyrifos results in increased DNA modification] which results in increased abundance of 8-Hydroxy-2'-Deoxyguanosine, in Brain, Neurons (PMID 28675853)
- [Chlorpyrifos results in increased DNA modification] which results in increased abundance of 8-Hydroxy-2'-Deoxyguanosine, in Liver, Hepatocytes (PMID 28675853)
